# methylmalonyl-CoA epimerase
EC 5.1.99.1
Class: Isomerases > Racemases and epimerases > Acting on other compounds
Systematic name: methylmalonyl-CoA 2-epimerase
Also called: methylmalonyl-CoA racemase; methylmalonyl coenzyme A racemase; DL-methylmalonyl-CoA racemase; 2-methyl-3-oxopropanoyl-CoA 2-epimerase [incorrect]

## Reaction
- (R)-methylmalonyl-CoA = (S)-methylmalonyl-CoA

## Reactions in KEGG
- (2S)-Ethylmalonyl-CoA <=> (2R)-Ethylmalonyl-CoA (R09979)
- (R)-Methylmalonyl-CoA <=> (S)-Methylmalonyl-CoA (R02765)

## Substrates
- (R)-methylmalonyl-CoA

## Products
- (S)-methylmalonyl-CoA

## Pathways
- Valine, leucine and isoleucine degradation (map00280)
- Glyoxylate and dicarboxylate metabolism (map00630)
- Propanoate metabolism (map00640)
- Carbon fixation pathways in prokaryotes (map00720)
- Metabolic pathways (map01100)
- Microbial metabolism in diverse environments (map01120)

## Orthologs
- methylmalonyl-CoA/ethylmalonyl-CoA epimerase (MCEE, epi, K05606): human MCEE

## History
- EC 5.1.99.1 created 1965, modified 1981

## References
- MAZUMDER R et al. Metabolism of propionic acid in animal tissues. IX. Methylmalonyl coenzyme A racemase. J Biol Chem 237:3065-8 (1962) PMID:13934211
- OVERATH P et al. [On the mechanism of the rearrangement of methylmalonyl-Co A into succinyl-Co A. II. Experiments on the mechanism of action of methylmalonyl-Co A isomerase and methylmalonyl-Co A racemase.] Biochem Z 335:500-18 (1962) PMID:14482843
